MNXR106374: reduced acceptor:prostaglandin G2 oxidoreductase

Reaction: Reduced acceptor + prostaglandin G2 = prostaglandin H2 + Acceptor + H2O
Not balanced or not checked.
Compounds:
- Reduced acceptor (MNXM1102419; keggC:C00030)
- prostaglandin G2 (MNXM1103934; chebi:82629), C20H31O6, charge -1, SMILES CCCCC[C@@H](/C=C/[C@@H]1[C@@H](C/C=C\CCCC(=O)[O-])[C@@H]2C[C@H]1OO2)OO
- prostaglandin H2 (MNXM730289; chebi:57405), C20H31O5, charge -1, SMILES CCCCC[C@H](O)/C=C/[C@@H]1[C@@H](C/C=C\CCCC(=O)[O-])[C@@H]2C[C@H]1OO2
- Acceptor (MNXM8975; keggC:C00028)
- H2O (WATER; mnx:WATER), H2O, charge 0, SMILES [H]O[H]
EC numbers: 1.14.99.1 (prostaglandin-endoperoxide synthase)

The same reaction in each source database:
- KEGG R00073 (reduced acceptor:prostaglandin G2 oxidoreductase): Prostaglandin H2 + Acceptor + H2O <=> Prostaglandin G2 + Reduced acceptor
